2-Butynedioic acid (cpd02080) in ModelSEED biochemistry

formula C4O4, charge -2, mass 112.0; SMILES O=C([O-])C#CC(=O)[O-]; InChIKey YTIVTFGABIZHHX-UHFFFAOYSA-L

Synonyms: 2-butynedioate; Acetylenedicarboxylate; Acetylenedicarboxylic acid; acetylenedicarboxylate; acetylenedicarboxylic acid; but-2-ynedioate

KEGG C03248; MetaCyc CPD-1831; ChEBI 15357

Formed in:
- enol-Oxaloacetate => H2O + 2-Butynedioic acid (rxn02917, EC 4.1.1.78)
Consumed in:
- H2O + H+ + 2-Butynedioic acid => CO2 + Pyruvate (rxn00163, EC 4.1.1.78)